Steroid synthesis pathway
Considering statins for cholesterol-reduction in children if lifestyle and diet changes do not improve their health: a review of the risks and benefits. Clodagh SM O’Gorman, et al. Vasc Health Risk Manag. 2011;7:1-14. PMC3037084, F1

Steroid synthesis pathway. Inhibition of this steroid pathway by a statin (red) may have pleiotropic effects, influencing antioxidant activity (pink); intracellular processes (blue), including signal transduction, cell proliferation, and apoptosis; structural components (green); and steroid hormones (yellow). Arrows may reflect more than one enzyme reaction. Copyright © 2008 Massachusetts Medical Society. All rights reserved. Reproduced with permission from de Ferranti S, Ludwig DS. Storm over statins–the controversy surrounding pharmacologic treatment of children. N Engl J Med. 2008;359(13): 1309–1312.Abbreviations: FPP, farnesyl pyrophosphate; GGPP, geranylgeranyl pyrophosphate; HMG-CoA, 3-hydroxy-methylglutaryl-coenzyme A.

Text mining of the figure suggests these Homo sapiens genes: RHOD, HRAS, NRAS, KRAS
